Organism: Escherichia coli (strain K12 / DH10B)

Sub-pathway: CO(2) and formate from oxalate
Step 1 of 2: Formyl-CoA:oxalate CoA-transferase, gene frc (ECDH10B_2539), UniProt B1X9P6, EC 2.8.3.16
  formyl-CoA + oxalate = oxalyl-CoA + formate [RHEA:16545]
  Evidence for the pathway: by sequence model

Pathway: oxalate degradation (metabolic intermediate degradation) in Escherichia coli (strain K12 / DH10B).
